Betaine biosynthesis via choline pathway in Pseudomonas fluorescens (strain SBW25)

Class: Amine and polyamine biosynthesis

Regulator: HTH-type transcriptional regulator BetI, gene betI (PFLU_5684), UniProt C3K3D1
  Function: Repressor involved in the biosynthesis of the osmoprotectant glycine betaine. It represses transcription of the choline transporter BetT and the genes of BetAB involved in the synthesis of glycine betaine (By similarity).

Sub-pathway: betaine aldehyde from choline (cytochrome c reductase route)
Step 1 of 1: Oxygen-dependent choline dehydrogenase, gene betA (PFLU_5686), UniProt C3K3D3, EC 1.1.99.1, 1.2.1.8
  choline + A = betaine aldehyde + AH2 [RHEA:17433]
  betaine aldehyde + NAD(+) + H2O = glycine betaine + NADH + 2 H(+) [RHEA:15305]
  Cofactors: FAD
  Evidence for the pathway: by sequence model

Sub-pathway: betaine from betaine aldehyde
Step 1 of 1: Betaine aldehyde dehydrogenase, gene betB (PFLU_5685), UniProt C3K3D2, EC 1.2.1.8
  betaine aldehyde + NAD(+) + H2O => glycine betaine + NADH + 2 H(+) [RHEA:15305]
  Cofactors: K(+)
  Evidence for the pathway: by sequence model
